Candidate Homo sapiens genes, from OCR of the figure and alias matching: S1PR1, MTOR, STAT3, S1PR2, S1PR3, S1PR4, S1PR5

Caption: Schematic summary of the current view of S1PR modulators and S1P signaling pathways with cellular therapeutic targets in inflammation and immune processes through different G proteins.
Paper: Sphingosine-1-Phosphate (S1P) and S1P Signaling Pathway Modulators, from Current Insights to Future Perspectives. Gary Álvarez Bravo, et al. Cells. 2022 Jul;11(13):2058. PMC9265592, F1
Pathway figure: Sphingosine-1-Phosphate (S1P) and S1P Signaling Pathway Modulators, from Current Insights to Future Perspectives
